Equation: a long-chain fatty acyl-CoA + 2 NADPH + 2 H(+) = a long-chain primary fatty alcohol + 2 NADP(+) + CoA
Participants:
- a long-chain fatty acyl-CoA [long-chain fatty acyl-CoA(4−)]: CHEBI:83139; formula C22H31N7O17P3SR, charge -4; SMILES *C(=O)SCCNC(=O)CCNC(=O)[C@H](O)C(C)(C)COP(=O)([O-])OP(=O)([O-])OC[C@H]1O[C@@H](n2cnc3c(N)ncnc32)[C@H](O)[C@@H]1OP(=O)([O-])[O-]
- 2 x NADPH [NADPH(4−)]: CHEBI:57783; formula C21H26N7O17P3, charge -4; SMILES NC(=O)C1=CN([C@@H]2O[C@H](COP(=O)([O-])OP(=O)([O-])OC[C@H]3O[C@@H](n4cnc5c(N)ncnc54)[C@H](OP(=O)([O-])[O-])[C@@H]3O)[C@@H](O)[C@H]2O)C=CC1
- 2 x H(+) [hydron]: CHEBI:15378; formula H, charge 1; SMILES [H+]
- a long-chain primary fatty alcohol [long-chain primary fatty alcohol]: CHEBI:77396; formula CH3OR, charge 0; SMILES *CO
- CoA [coenzyme A(4−)]: CHEBI:57287; formula C21H32N7O16P3S, charge -4; SMILES CC(C)(COP(=O)([O-])OP(=O)([O-])OC[C@H]1O[C@@H](n2cnc3c(N)ncnc32)[C@H](O)[C@@H]1OP(=O)([O-])[O-])[C@@H](O)C(=O)NCCC(=O)NCCS
- 2 x NADP(+) [NADP(3−)]: CHEBI:58349; formula C21H25N7O17P3, charge -3; SMILES NC(=O)c1ccc[n+]([C@@H]2O[C@H](COP(=O)([O-])OP(=O)([O-])OC[C@H]3O[C@@H](n4cnc5c(N)ncnc54)[C@H](OP(=O)([O-])[O-])[C@@H]3O)[C@@H](O)[C@H]2O)c1
Reaction SMILES (left to right): *C(=O)SCCNC(=O)CCNC(=O)[C@H](O)C(C)(C)COP(=O)([O-])OP(=O)([O-])OC[C@H]1O[C@@H](N2C=NC3=C2N=CN=C3N)[C@H](O)[C@@H]1OP(=O)([O-])[O-].NC(=O)C1=CN([C@@H]2O[C@H](COP(=O)([O-])OP(=O)([O-])OC[C@H]3O[C@@H](N4C=NC5=C4N=CN=C5N)[C@H](OP(=O)([O-])[O-])[C@@H]3O)[C@@H](O)[C@H]2O)C=CC1.NC(=O)C1=CN([C@@H]2O[C@H](COP(=O)([O-])OP(=O)([O-])OC[C@H]3O[C@@H](N4C=NC5=C4N=CN=C5N)[C@H](OP(=O)([O-])[O-])[C@@H]3O)[C@@H](O)[C@H]2O)C=CC1.[H+].[H+]>>*CO.NC(=O)C1=CC=C[N+]([C@@H]2O[C@H](COP(=O)([O-])OP(=O)([O-])OC[C@H]3O[C@@H](N4C=NC5=C4N=CN=C5N)[C@H](OP(=O)([O-])[O-])[C@@H]3O)[C@@H](O)[C@H]2O)=C1.NC(=O)C1=CC=C[N+]([C@@H]2O[C@H](COP(=O)([O-])OP(=O)([O-])OC[C@H]3O[C@@H](N4C=NC5=C4N=CN=C5N)[C@H](OP(=O)([O-])[O-])[C@@H]3O)[C@@H](O)[C@H]2O)=C1.CC(C)(COP(=O)([O-])OP(=O)([O-])OC[C@H]1O[C@@H](N2C=NC3=C2N=CN=C3N)[C@H](O)[C@@H]1OP(=O)([O-])[O-])[C@@H](O)C(=O)NCCC(=O)NCCS
Status: approved, chemically balanced.
Specific form of: a fatty acyl-CoA + 2 NADPH + 2 H(+) = a primary fatty alcohol + 2 NADP(+) + CoA (RHEA:81759)
General form of 7 reaction(s):
- hexadecanoyl-CoA + 2 NADPH + 2 H(+) = hexadecan-1-ol + 2 NADP(+) + CoA (RHEA:36315)
- octadecanoyl-CoA + 2 NADPH + 2 H(+) = octadecan-1-ol + 2 NADP(+) + CoA (RHEA:36319)
- eicosanoyl-CoA + 2 NADPH + 2 H(+) = eicosan-1-ol + 2 NADP(+) + CoA (RHEA:81727)
- docosanoyl-CoA + 2 NADPH + 2 H(+) = docosan-1-ol + 2 NADP(+) + CoA (RHEA:81731)
- 16-methylheptadecanoyl-CoA + 2 NADPH + 2 H(+) = 16-methylheptadecan-1-ol + 2 NADP(+) + CoA (RHEA:81763)
- 18-methylnonadecanoyl-CoA + 2 NADPH + 2 H(+) = 18-methylnonadecan-1-ol + 2 NADP(+) + CoA (RHEA:81767)
- 20-methylheneicosanoyl-CoA + 2 NADPH + 2 H(+) = 20-methylheneicosan-1-ol + 2 NADP(+) + CoA (RHEA:81771)

Enzymes curated in Swiss-Prot (21 proteins, 10 organisms):
- Arabidopsis thaliana (Mouse-ear cress): FAR6 (B9TSP7; experimental; PMID:19062129); FAR2 (Q08891; experimental; PMID:19062129); FAR5 (Q0WRB0; experimental; PMID:20571114, PMID:24005667); FAR8 (Q1PEI6; experimental; PMID:19062129, PMID:24005667); FAR1 (Q39152; experimental; PMID:19062129); FAR3 (Q93ZB9; experimental; PMID:16980563, PMID:19062129); FAR4 (Q9LXN3; experimental; PMID:20571114)
- Drosophila melanogaster (Fruit fly): CG8303 (A1ZAI3; physiological direction left-to-right; by similarity); CG5065 (A1ZAI5; by similarity); wat (Q8MS59; experimental; PMID:24183938); CG8306 (Q960W6; by similarity)
- Homo sapiens (Human): FAR1 (Q8WVX9; physiological direction left-to-right; experimental; PMID:15220348, PMID:35238077); FAR2 (Q96K12; physiological direction left-to-right; experimental; PMID:15220348, PMID:35238077)
- Mus musculus (Mouse): Far2 (Q7TNT2; physiological direction left-to-right; experimental; PMID:15220348, PMID:35238077); Far1 (Q922J9; physiological direction left-to-right; experimental; PMID:15220348)
- Simmondsia chinensis (Jojoba) (Buxus chinensis): (Q9XGY7; experimental; PMID:10712526)
- Bos taurus (Bovine): FAR2 (Q0P5J1; physiological direction left-to-right; by similarity)
- Gallus gallus (Chicken): FAR1 (Q5ZM72; physiological direction left-to-right; by similarity)
- Pongo abelii (Sumatran orangutan) (Pongo pygmaeus abelii): FAR1 (Q5R834; physiological direction left-to-right; by similarity)
- Rattus norvegicus (Rat): Far1 (Q66H50; physiological direction left-to-right; by similarity)
- Xenopus laevis (African clawed frog): far1 (Q7ZXF5; physiological direction left-to-right; by similarity)

Literature: PMID:24005667, PMID:19062129, PMID:15220348, PMID:20571114, PMID:10712526, PMID:16980563

Enzyme classification: EC 1.2.1.84, alcohol-forming fatty acyl-CoA reductase (NADPH)
Gene Ontology function: GO:0102965 alcohol-forming long-chain fatty acyl-CoA reductase (NADP+) activity
Cross-references: MetaCyc RXN-9344; KEGG R10104
Rhea entry RHEA:52716.
